Reaction: L-Arginine + Difluorofumarate <-> Unknown (SABIO-RK)

Bos taurus: argininosuccinate lyase (EC 4.3.2.1), ASL (Q3SZJ0). Source: Substrate-induced inactivation of argininosuccinate lyase by monofluorofumarate and difluorofumarate (PMID 6615795).
  Difluorofumarate + L-Arginine => Unknown; tissue liver; pH 7.5, 25 °C; Km(Difluorofumarate) 4.6e-05 ± 6e-06 M, concentration(L-Arginine) 0.01 M, concentration(Difluorofumarate) 0 to 2e-05 M